Pathway figure: Schematic model demonstrated that Plasmodium infection suppressed autophagy in lung cDC2 via the TLR3/7-STAT3-IRF4 signaling pathway
Paper: Plasmodium yoelii infection induces lung injury by modulating type 2 conventional dendritic cells autophagy via the STAT3-IRF4 signaling. Cansheng Hong, et al. Cell Death Dis. 2026 Dec;17(1). PMC13181017, F0
Text mining of the figure suggests these Homo sapiens genes: TLR3, SOAT1, STAT1, STAT2, STAT3, STAT4, STAT6, STAT5A, STAT5B, TNF, CDK1, POLD1, NELFCD, IL12A, IL12B

Caption: Schematic model demonstrated that Plasmodium infection suppressed autophagy in lung cDC2 via the TLR3/7-STAT3-IRF4 signaling pathway. Autophagy deficiency caused abnormal accumulation of cDC2 in lungs, impairing their phagocytosis capacity and clearance of malaria parasites. IL-12 secreted by cDC2 drove Th1-biased T-cell differentiation, which exacerbated pro-inflammatory responses and increased immunopathological damage in lung tissues. Inhibition of STAT3 or knockout of IRF4 within cDC2 restored cDC2 autophagy, reduced aberrant accumulation, re-established the phagocytic function of cDC2, and attenuated pro-inflammatory responses of Th1 cells, ultimately alleviating lung inflammatory damage
